Peptides
Rattus norvegicus, Comparative Toxicogenomics Database, MeSH D010455

Peptides results in decreased activity of protein:
- Gja1, Gjb1 (PMID 28687253)

Peptides results in decreased expression of protein:
- Nox1 (PMID 28987480)

Interactions in context:
- Peptides inhibits the reaction [Mercuric Chloride results in increased expression of CYBA mRNA] (PMID 28987480)
- Peptides inhibits the reaction [Mercuric Chloride results in increased expression of NOX4 mRNA] (PMID 28987480)

Effects on cell and tissue processes:
- [Peptides results in decreased activity of GJA1 protein] which results in decreased gap junction hemi-channel activity, in Hepatocytes, Cells, Cultured (PMID 28687253)
- [Peptides results in decreased activity of GJB1 protein] which results in decreased gap junction hemi-channel activity, in Hepatocytes, Cells, Cultured (PMID 28687253)
- Peptides results in decreased gap junction hemi-channel activity, in Hepatocytes, Cells, Cultured (PMID 28687253)
- [Peptides results in decreased gap junction hemi-channel activity] which results in decreased export of Adenosine Triphosphate, in Hepatocytes, Cells, Cultured (PMID 28687253)
- [Sodium Fluoride affects metabolic process] which results in increased abundance of Peptides, in Serum (PMID 34089294)
- Peptides promotes the reaction [Mercuric Chloride results in increased negative regulation of peptidase activity], in Plasma (PMID 28987480)
- Peptides promotes the reaction [[Mercuric Chloride results in increased negative regulation of peptidase activity] which results in decreased peptidyl-dipeptidase activity], in Plasma (PMID 28987480)
- Peptides results in increased positive regulation of guanylate cyclase activity, in Intestinal Mucosa, Cell Line (PMID 29262310)
- Peptides results in increased positive regulation of nitric oxide biosynthetic process, in Intestinal Mucosa, Cell Line (PMID 29262310)
- Peptides inhibits the reaction [Mercuric Chloride results in increased positive regulation of superoxide anion generation], in Aorta, Thoracic (PMID 28987480)
- Peptides inhibits the reaction [Mercuric Chloride results in increased positive regulation of systemic arterial blood pressure], in Cardiovascular System (PMID 28987480)
- [Indomethacin co-treated with Peptides] inhibits the reaction [Phenylephrine results in increased positive regulation of vasoconstriction], in Aorta, Thoracic (PMID 28987480)
- Indomethacin promotes the reaction [Peptides inhibits the reaction [Mercuric Chloride promotes the reaction [Phenylephrine results in increased positive regulation of vasoconstriction]]], in Aorta, Thoracic (PMID 28987480)
- [Nitric Oxide deficiency co-treated with Peptides] promotes the reaction [Phenylephrine results in increased positive regulation of vasoconstriction], in Aorta, Thoracic (PMID 28987480)
- Nitric Oxide deficiency inhibits the reaction [Peptides inhibits the reaction [Mercuric Chloride promotes the reaction [Phenylephrine results in increased positive regulation of vasoconstriction]]], in Aorta, Thoracic (PMID 28987480)
- Peptides inhibits the reaction [Mercuric Chloride inhibits the reaction [Nitric Oxide deficiency promotes the reaction [Phenylephrine results in increased positive regulation of vasoconstriction]]], in Aorta, Thoracic (PMID 28987480)
- Peptides inhibits the reaction [Mercuric Chloride promotes the reaction [acetovanillone inhibits the reaction [Phenylephrine results in increased positive regulation of vasoconstriction]]], in Aorta, Thoracic (PMID 28987480)
- Peptides inhibits the reaction [Mercuric Chloride promotes the reaction [Indomethacin inhibits the reaction [Phenylephrine results in increased positive regulation of vasoconstriction]]], in Aorta, Thoracic (PMID 28987480)
- Peptides inhibits the reaction [Mercuric Chloride promotes the reaction [Losartan inhibits the reaction [Phenylephrine results in increased positive regulation of vasoconstriction]]], in Aorta, Thoracic (PMID 28987480)
- Peptides inhibits the reaction [Mercuric Chloride promotes the reaction [N-(2-cyclohexyloxy-4-nitrophenyl)methanesulfonamide inhibits the reaction [Phenylephrine results in increased positive regulation of vasoconstriction]]], in Aorta, Thoracic (PMID 28987480)
- Peptides inhibits the reaction [Mercuric Chloride promotes the reaction [Phenylephrine results in increased positive regulation of vasoconstriction]], in Aorta, Thoracic (PMID 28987480)
- Peptides inhibits the reaction [Mercuric Chloride inhibits the reaction [Acetylcholine results in increased vasodilation]], in Aorta, Thoracic (PMID 28987480)
